MNXR183349: 11-oxo-beta-amyrin,NADPH:oxygen oxidoreductase (30-hydroxylating)

Reaction: glycyrrhetinate (MNXM1365666) + 3 NADP(+) (MNXM5) + 4 H2O (WATER) = 11-oxo-beta-amyrin (MNXM1371460) + 2 H(+) (MNXM1) + 3 O2 (MNXM735438) + 3 NADPH (MNXM738702)
Mass and charge balanced.
Compounds:
- glycyrrhetinate (MNXM1365666; chebi:17573), C30H45O4, charge -1, SMILES CC1(C)[C@@H](O)CC[C@]2(C)[C@H]3C(=O)C=C4[C@@H]5C[C@@](C)(C(=O)[O-])CC[C@]5(C)CC[C@@]4(C)[C@]3(C)CC[C@@H]12
- NADP(+) (MNXM5; chebi:58349), C21H25N7O17P3, charge -3, SMILES NC(=O)C1=CC=C[N+]([C@@H]2O[C@H](COP(=O)([O-])OP(=O)([O-])OC[C@H]3O[C@@H](N4C=NC5=C4N=CN=C5N)[C@H](OP(=O)([O-])[O-])[C@@H]3O)[C@@H](O)[C@H]2O)=C1
- H2O (WATER; mnx:WATER), H2O, charge 0, SMILES [H]O[H]
- 11-oxo-beta-amyrin (MNXM1371460; chebi:63184), C30H48O2, charge 0, SMILES CC1(C)CC[C@]2(C)CC[C@]3(C)C(=CC(=O)[C@@H]4[C@@]5(C)CC[C@H](O)C(C)(C)[C@@H]5CC[C@]43C)[C@@H]2C1
- H(+) (MNXM1; mnx:PROTON), H, charge 1, SMILES [H+]
- O2 (MNXM735438; chebi:15379), O2, charge 0, SMILES O=O
- NADPH (MNXM738702; chebi:57783), C21H26N7O17P3, charge -4, SMILES NC(=O)C1=CN([C@@H]2O[C@H](COP(=O)([O-])OP(=O)([O-])OC[C@H]3O[C@@H](N4C=NC5=C4N=CN=C5N)[C@H](OP(=O)([O-])[O-])[C@@H]3O)[C@@H](O)[C@H]2O)C=CC1

The same reaction in each source database:
- ModelSEED rxn40150 (11-oxo-beta-amyrin,NADPH:oxygen oxidoreductase (30-hydroxylating)): 3 NADPH + 3 O2 + 2 H+ + 11-Oxo-beta-amyrin = 4 H2O + 3 NADP + Enoxolone
